Pathway figure: Molecular Signature of Neuroinflammation Induced in Cytokine-Stimulated Human Cortical Spheroids
Paper: PMC9138619
Text mining of the figure suggests these Homo sapiens genes: LTA, BTK, MAP3K14, BLNK, TNFSF4, TNFSF12, TNFSF18, TNFRSF12A, BCL3, EDA, EDAR, RELB, NFKB2, TNF, BMP2, JUN, FOS, CXCL2, CXCL10, CXCL11, CXCL3, CXCL12, CXCR3, CXCR4, CCL27, CCL11, CCL20, CCR2, CCR7, IRF9, IRF7, SELE, VEGFC, VEGFD, IL6, SOCS3, FLT4, PDGFD, LYN, CSF3, CSF1, MMP3, PTGS2, EPO, OSM, EPOR, JAK1, JAK2, CORT, OSTN, PLAU, LIFR, PLG, IL18, GSDMD, CASP1
